SynGO synapse annotation of Numbl
GO-CAM causal activity model. Organism: Rattus norvegicus.
Rationale: Fig.2: "Suppression of Numb affects spine development" - "Quantitative analysis showed that the suppression of Numb and Numb-like resulted in a decrease in the number of dendritic protrusions (p < 0.005, siScramble 4.25±0.24 per 10 μm of dendrites [mean ± SEM], n = 35, siNumb and siNumb-like 3.13 ± 0.19, n = 29) and in a decrease in the length of remaining protrusions (p < 0.005, siScramble 1.74 ± 0.02 μm, n = 860; siNumb and siNumb-like 1.53 ± 0.02 μm, n = 871; Figure 2, E and F). " Fig.7: "Suppression of Numb impairs ephrin-B1-induced spine development and maturation" - "Treatment with clustered ephrin-B activates Cdc42 and thereby results in an increase in the number and size of dendritic protrusions (Irie and Yamaguchi, 2002 blue right-pointing triangle; Henkemeyer et al., 2003 blue right-pointing triangle; Penzes et al., 2003 blue right-pointing triangle). Some were long and thin protrusions, resembling filopodia, some were short and wide protrusions, and others had necks and mushroom-shaped heads, resembling mature spines (Figure 7C). Quantitative analysis indicated that ephrin-B1 increased the number of dendritic protrusions and PSD95-containing spines with mushroom-shaped heads (Figure 7, D and E). Suppression of Numb proteins by siRNAs partially impaired the ephrin-B1-induced protrusion formation. Suppression of Numb reduced the percentage of the protrusions with mushroom-shaped head (siScramble, 67 ± 3.5%; siNumb and siNumb-like, 57 ± 4.1%, p < 0.05) and also reduced the percentage of PSD95-positive spines per total spines (Figure 7E). Taken together, these results suggest that Numb controls synaptic development and maturation both upstream and downstream of ephrin-B1, presumably with intersectin and Cdc42." 17/3/2018 Pim - Note: in Fig.5 the authors show that Numb regulates the GEF activity of CDC42. The effects of Numb on spine morphology are presumably (in part) via actin remodelling. However, since not show in situ, I have not annotated to this more specific term.. Experimental description: - "Immunohistochemistry: Anesthetized adult rats were perfused i..." - "the culture of hippocampal neurons prepared from E18 rat embryos ..."

Annotated activities:
1. activity of Numbl [PMID 16394100]
   part of: regulation of postsynapse assembly (occurs in glutamatergic synapse (part of hippocampal formation)) [PMID 16394100]

Gene products: Numbl